# pyruvate kinase
EC 2.7.1.40
Class: Transferases > Transferring phosphorus-containing groups > Phosphotransferases with an alcohol group as acceptor
Systematic name: ATP:pyruvate 2-O-phosphotransferase
Also called: phosphoenolpyruvate kinase; phosphoenol transphosphorylase

Reaction
ATP + pyruvate = ADP + phosphoenolpyruvate

Reactions in KEGG
GTP + Pyruvate <=> GDP + Phosphoenolpyruvate (R00430)
CTP + Pyruvate <=> CDP + Phosphoenolpyruvate (R00572)
UTP + Pyruvate <=> UDP + Phosphoenolpyruvate (R00659)
ITP + Pyruvate <=> IDP + Phosphoenolpyruvate (R00724)
dATP + Pyruvate <=> dADP + Phosphoenolpyruvate (R01138)
dGTP + Pyruvate <=> dGDP + Phosphoenolpyruvate (R01858)
Nucleoside triphosphate + Pyruvate <=> NDP + Phosphoenolpyruvate (R02320)
ATP + Pyruvate <=> ADP + Phosphoenolpyruvate (R00200)

Substrates
ATP; pyruvate

Products
ADP; phosphoenolpyruvate

Pathways
Glycolysis / Gluconeogenesis (map00010)
Pyruvate metabolism (map00620)
Metabolic pathways (map01100)
Biosynthesis of secondary metabolites (map01110)
Microbial metabolism in diverse environments (map01120)

Comment
UTP, GTP, CTP, ITP and dATP can also act as donors. Also phosphorylates hydroxylamine and fluoride in the presence of CO2.

Orthologs
pyruvate kinase (PK, pyk, K00873): human PKM; budding yeast CDC19, PYK2; Arabidopsis PKp3, AT2G36580, AT3G04050, PKP-ALPHA, AT3G25960, AT3G49160, AT3G52990, AT3G55650, AT3G55810, AT4G26390, AT5G08570, PKP-BETA1, AT5G56350, AT5G63680; E. coli pykF, pykA
pyruvate kinase isozymes R/L (PKLR, K12406): human PKLR

History
EC 2.7.1.40 created 1961

References
Boyer PD. Pyruvate kinase. In: Boyer PD, Lardy H, Myrback K (eds). The Enzymes. 2nd ed. Vol. 6. New York: Academic Press; 1962. p. 95-113.
KORNBERG A and PRICER WE Jr. Enzymatic phosphorylation of adenosine and 2,6-diaminopurine riboside. J Biol Chem 193:481-95 (1951) PMID:14907737
Kubowitz F and Ott P. Isolierung von Garungsfermenten aus menschlichen Muskeln. Biochem Z 317:193-203 (1944)
STROMINGER JL. Enzymic synthesis of guanosine and cytidine triphosphates: a note on the nucleotide specificity of the pyruvate phosphokinase reaction. Biochim Biophys Acta 16:616-8 (1955) PMID:14389299
TIETZ A and OCHOA S. Fluorokinase and pyruvic kinase. Arch Biochem Biophys 78:477-93 (1958) PMID:13618030
